2-methoxy-5-(2',3',4'-trimethoxyphenyl)tropone
Macaca fascicularis, Comparative Toxicogenomics Database, MeSH C030370

2-methoxy-5-(2',3',4'-trimethoxyphenyl)tropone results in increased expression of mRNA:
- A2M, ABCA2, ABHD17A, ABLIM1, ANXA1, ANXA2, ANXA5, AP2B1, APH1A, APLP2, APOE, APP, ATP5MC2, ATP5MJ, B2M, BBOX1, BIN1, C11ORF24, C3, CALM1, CASK, CASP9, CBR1, CCDC85B, CCT8, CD59, CD74, CD99, CDC42, CHGA, CHI3L1, CIRBP, CLCN7, CLIP2, CLTB, CLU, CNP, CNTN1, CNTNAP2, COX6A1, CTBP1, CTNND2, CTSF, CTSH, CTTN, DBI, EEF1A1, EEF1D, EMG1, EPB41L1, EPB41L3, ETNPPL, EVL, FAM120A, FAM98A, FBXO28, FCER1G, FLOT1, FNTA, FTH1, GAD2, GFAP, GOLGA4, GOLGA7, GPAA1, GPR37, GPX4, H2AZ1, HBA1, HCFC1R1, HEY1, HLA-A, HLA-B, HLA-C, HLA-DRB1, HNRNPK, HPCA, HSP90B1, HSPA8, HTRA1, ID4, IFITM2, ITPRID2, JUN, KCNQ2, KCTD13, KLHDC3, LAMP1, LEMD3, LRIG1, LRP3, LRRTM2, MAG, MAP2K1, MAPK8IP3, MAST3, MEF2C, MRPL42, MRPS14, MSRB2, MT1E, MT1F, MT1G, MT1H, MT1X, MT2A, MZT2B, NMT1, NOP53, NRXN2, NTRK3, PAIP1, PAK3, PFDN2, PFKFB3, PHF1, PNN, PRPF40A, PRUNE2, PSAP, PSMG1, PTGDS, PTN, PVALB, QDPR, RAB31, RAC1, RALGAPA1, RALGDS, RHOQ, RNASET2, RPL13, RPL13A, RPL17, RPL23, RPL3, RPL36, RPL37, RPL37A, RPL8, RPN2, RPS25, RPS6, SCRG1, SEMA3F, SEPTIN8, SERF2, SERPINA1, SERPINI1, SEZ6L2 (PMID 20206263)
- SFRP1, SH3BGRL3, SLC25A4, SLITRK5, SMARCA5, SMARCB1, SPP1, SRRM2, SRSF9, STAT3, SV2A, SYPL1, TBCB, TF, TMEM144, TTR, TUBA1B, TUBA1C, TUBB, TUBB2A, TUBB2B, TUBB3, TUBB4A, TXNIP, UBA52, UBC, VIM, WASL, WDR82, ZBTB16 (PMID 20206263)

2-methoxy-5-(2',3',4'-trimethoxyphenyl)tropone results in decreased expression of mRNA:
- AHCYL1, AKAP1, ANK2, AP1S2, ARF1, ARPC2, ARPP19, ATP1B3, ATP5PB, ATP6AP2, ATP6V1C1, AZIN1, BNIP3, BRD4, CA11, CALM3, CAMSAP2, CAPRIN1, CCNI, CD200, CD47, CHD9, CLASP2, COL5A2, COL9A2, CSPG5, DAZAP2, DNAJA2, DOCK4, DOK5, EFEMP1, EGR4, FADS1, FKBP1A, GABRA4, GATM, GDI2, GLUD1, GLUD2, GPD1L, GSTA4, GSTM5, GUCY1B1, HBB, HSP90AA1, HSP90AB1, HSPA8, HSPB1, HSPH1, IDH3B, ITPR1, KIF1B, KIF5C, KRAS, LMO3, MARK4, MATR3, MBTPS1, MCTP1, METTL9, MGST3, MPHOSPH6, MSMO1, MYRF, NDRG2, NEFM, NOVA1, NRXN1, NTRK2, NUTF2, OPCML, OXT, PCDH8, PCDH9, PER2, PGK1, PGRMC1, PINK1, PJA2, PLCB1, PLEKHB1, PLPP3, PPP1R7, PPP2R5E, PRKACB, PRKAG2, PRKAR1A, PRKCB, PRNP, PSMC3, PSMD1, PSMD4, PTMA, PTPN11, QKI, RANBP9, RAPGEF2, RBFOX2, RBM39, RGS16, RPH3A, RPS3, RPS6KA3, SCARB2, SCN1B, SDCBP, SERBP1, SET, SNAP25, SNCA, SNU13, SPCS2, SUB1, SYT1, TAC1, TNPO1, TOMM70A, TPD52, TPP1, TRIL, TRIM44, TXNDC15, UCHL1, VAMP3, VPS35, YLPM1, YTHDC1, YWHAZ, ZC3H15, ZIC1 (PMID 20206263)

2-methoxy-5-(2',3',4'-trimethoxyphenyl)tropone affects the expression of mRNA:
- ACTB, APOD, CD9, GABBR2, GLUL, HSPD1, ITM2A, NARS1, RTN4, STMN2, UBB (PMID 20206263)
